Drug: Isocarboxazid (INN)
KEGG drug D02580
Also called: Marplan (TN)

Properties:
* Formula: C12H13N3O2
* Exact mass: 231.1008
* Mol weight: 231.25

Efficacy:
* Antidepressant, Monoamine oxidase (MAO) inhibitor

Diseases:
* Major depressive episode

Targets:
* MAO

Pathways of the targets:
* Glycine, serine and threonine metabolism (hsa00260)
* Arginine and proline metabolism (hsa00330)
* Histidine metabolism (hsa00340)
* Tyrosine metabolism (hsa00350)
* Phenylalanine metabolism (hsa00360)
* Tryptophan metabolism (hsa00380)
* Drug metabolism - cytochrome P450 (hsa00982)
* Serotonergic synapse (hsa04726)
* Dopaminergic synapse (hsa04728)

Class:
* Neuropsychiatric agent
* DG01568  MAO inhibitor
* DG01519  Non-selective monoamine oxidase inhibitor

Classification:
* Anatomical Therapeutic Chemical (ATC) classification > N NERVOUS SYSTEM > N06 PSYCHOANALEPTICS > N06A ANTIDEPRESSANTS > N06AF Monoamine oxidase inhibitors, non-selective > N06AF01 Isocarboxazid
* USP drug classification > Antidepressants > Monoamine Oxidase Inhibitors > Isocarboxazid
* Drug groups > Neuropsychiatric agent > DG01568  MAO inhibitor > DG01519  Non-selective monoamine oxidase inhibitor
* Target-based classification of drugs > Enzymes > Oxidoreductases (EC1) > Amine oxidases > MAO

Comment:
* ATC code: N06AF01
* Product: D02580<US>

Cross-references:
* CAS: 59-63-2
* PubChem: 17396751
* LigandBox: D02580
* J-GLOBAL: J4.794E
